Reaction: (+)-lariciresinol:NADP+ oxidoreductase
KEGG reaction R10225

Equation:
Lariciresinol + NADP+ <=> (+)-Pinoresinol + NADPH + H+

Compounds:
NADPH (C00005, C21H30N7O17P3)
NADP+ (C00006, C21H29N7O17P3)
H+ (C00080, H)
(+)-Pinoresinol (C05366, C20H22O6)
Lariciresinol (C10646, C20H24O6)

Substrate-product pairs:
NADPH / NADP+ (RC00001)
(+)-Pinoresinol / Lariciresinol (RC03087)

Pathways:
Biosynthesis of various plant secondary metabolites (map00999)
Metabolic pathways (map01100)
Biosynthesis of secondary metabolites (map01110)

Modules:
Podophyllotoxin biosynthesis, coniferyl alcohol => podophyllotoxin (M00902)

Enzymes:
(+)-pinoresinol reductase (EC 1.23.1.1)

Orthologs:
pinoresinol/lariciresinol reductase (PLR, K21568): Arabidopsis PRR1, PRR2

Comment:
possibly intermediate (quinone methide)

Cross-references:
RHEA: 34422
